Organism: Vibrio alginolyticus

Member: Chitin disaccharide deacetylase, gene deaA, UniProt Q99PX1, EC 3.5.1.105
  N,N'-diacetylchitobiose + H2O = N-acetyl-beta-D-glucosaminyl-(1->4)-D-glucosamine + acetate [RHEA:27469] PMID:16232910

Pathway: chitin degradation (glycan degradation) in Vibrio alginolyticus.
